Ortholog: F-box protein 4
KEGG ortholog K10291
Symbol: FBXO4

## Pathways
- Ubiquitin mediated proteolysis (map04120)

## Functional classification
- KEGG Orthology (KO) > Brite Hierarchies > Protein families: genetic information processing > Ubiquitin system
- Ubiquitin system > Ubiquitin ligases (E3) > Multi subunit Ring-finger type E3 > SCF complex > Target recognizing subunit (F-box)

## Genes in model organisms
- Homo sapiens (human): FBXO4
- Mus musculus (house mouse): Fbxo4
- Rattus norvegicus (rat): Fbxo4
- Danio rerio (zebrafish): fbxo4

## References
- Barbash O et al. Mutations in Fbx4 inhibit dimerization of the SCF(Fbx4) ligase and contribute to cyclin D1 overexpression in human cancer. Cancer Cell 14:68-78 (2008) doi:10.1016/j.ccr.2008.05.017
